Signalling family: VEGI signalling
Organism: Homo sapiens
Source: CellChatDB v2

Ligand -> receptor pairs (+ joins subunits):
- TNFSF15 -> TNFRSF25 (secreted signaling; KEGG: hsa04060)

Ligand-side genes: TNFSF15 (Tumor necrosis factor ligand superfamily member 15)
Receptor genes: TNFRSF25 (Tumor necrosis factor receptor superfamily member 25)